E3 ubiquitin ligase: UCC1 (Ucc1p)
Species: Saccharomyces cerevisiae
Database: UbiBrowser, known E3 ligase substrates
Description: E3 family: Other

Substrates (1):
- UCC1 (Ucc1p): PMID 22199232
